Organism: Homo sapiens

Complexes listed under this subunit:
1. [this subunit] x3 [PDB; PDB:6sjh]

Subunit: TRIM16L